Poxviridae glutaredoxin-2
KEGG ortholog K25973
Symbol: G4L

Functional classification
- KEGG Orthology (KO) > Brite Hierarchies > Viral protein families > Viral proteins
- Viral proteins > dsDNA viruses > Poxviridae

References
- Meis RJ and Condit RC. Genetic and molecular biological characterization of a vaccinia virus gene which renders the virus dependent on isatin-beta-thiosemicarbazone (IBT). Virology 182:442-54 (1991) PMID:2024483
- Gvakharia BO et al. Vaccinia virus G4L gene encodes a second glutaredoxin. Virology 226:408-11 (1996) PMID:8955061
